# XIAP (X-linked inhibitor of apoptosis)

Organism: Homo sapiens
Source: UbiBrowser, known E3 ligase substrates

E3 family: RING

Substrates (28):
- RIPK4 (receptor interacting serine/threonine kinase 4): cIAP1/2 are direct E3 ligases conjugating diverse types of ubiquitin chains to receptor interacting proteins kinases 1 to 4 (RIP1-4).; PMID 21931591
- DIABLO (diablo IAP-binding mitochondrial protein): Here we show that X-linked IAP (XIAP) mediates the polyubiquitination of caspase-9 and Smac; PMID 15749826
- CASP8 (caspase 8): PMID 22199232
- MAP3K3 (mitogen-activated protein kinase kinase kinase 3): PMID 24975362
- COMMD1 (copper metabolism domain containing 1): Ubiquitinated by XIAP, leading to its proteasomal degradation
- MAP3K7 (mitogen-activated protein kinase kinase kinase 7): XIAP_HUMAN
- MAP3K2 (mitogen-activated protein kinase kinase kinase 2): We conclude that, through interaction with MEKK2, XIAP functions in an ubiquitin ligase dependent manner to evoke a second wave of NF-kappaB activation, resulting in the modulation of NF-kappaB target gene expression; PMID 18761086
- PGAM5 (PGAM family member 5, mitochondrial serine/threonine protein phosphatase): PMID 23201124
- AIF1 (allograft inflammatory factor 1): PMID 22199232
- NUP62 (nucleoporin 62): XIAP facilitates breast and colon carcinoma growth via promotion of p62 depletion through ubiquitination-dependent proteasomal degradation; PMID 30275562
- TLE3 (TLE family member 3, transcriptional corepressor): XIAP monoubiquitylates Groucho/TLE to promote canonical Wnt signaling.; PMID 22304967
- CASP3 (caspase 3): A proteasome inhibitor suppressed the degradation of caspase-3 by XIAP, suggesting the involvement of a ubiquitin-proteasome pathway in the degradation; PMID 11447297
- TLE1 (TLE family member 1, transcriptional corepressor): PMID 22199232
- TLE2 (TLE family member 2, transcriptional corepressor): PMID 22199232
- CCS (copper chaperone for superoxide dismutase): PMID 19948006
- HSPA1A (heat shock protein family A (Hsp70) member 1A): PMID 15756021
- XAF1 (XIAP associated factor 1): By applying in vitro ubiquitination assay, we observed that XAF1(RBD) /XIAP interaction is essential for the ubiquitination of GST-XAF1(RBD) fusion protein; PMID 22811387
- RAF1 (Raf-1 proto-oncogene, serine/threonine kinase): XIAP binds strongly to C-RAF and promotes the ubiquitylation of C-RAF in vivo through the Hsp90-mediated quality control system, independently of its E3 ligase activity; PMID 19011619
- CASP9 (caspase 9): Here we show that X-linked IAP (XIAP) mediates the polyubiquitination of caspase-9 and Smac; PMID 15749826
- TLE5 (TLE family member 5, transcriptional modulator): PMID 22199232
- SEPTIN4 (septin 4): PMID 22185822
- AIFM1 (apoptosis inducing factor mitochondria associated 1): These XIAP binds and ubiquitinates AIF, and in this study, we determined the functional consequences of XIAP-mediated AIF ubiquitination; PMID 22103349
- BIRC5 (baculoviral IAP repeat containing 5): PMID 17613533
- TLE4 (TLE family member 4, transcriptional corepressor): PMID 22199232
- PTEN (phosphatase and tensin homolog): PMID 22199232
- XIAP (X-linked inhibitor of apoptosis): Here we show that Smac/DIABLO, a mammalian functional homolog of Reaper/Hid/Grim, selectively causes the rapid degradation of c-IAP1 and c-IAP2 but not XIAP and Livin in HeLa cells, although it efficiently promotes the auto-ubiquitination of them all; PMID 14960576
- RIPK2 (receptor interacting serine/threonine kinase 2): PMID 23818254
- CASP7 (caspase 7): PMID 22199232
